Organism: Bacillus anthracis (strain CDC 684 / NRRL 3495)

Sub-pathway: 1-deoxy-D-xylulose 5-phosphate from D-glyceraldehyde 3-phosphate and pyruvate
Step 1 of 1: 1-deoxy-D-xylulose-5-phosphate synthase, gene dxs (BAMEG_4436), UniProt C3LJV1, EC 2.2.1.7
  D-glyceraldehyde 3-phosphate + pyruvate + H(+) = 1-deoxy-D-xylulose 5-phosphate + CO2 [RHEA:12605]
  Cofactors: Mg(2+), thiamine diphosphate
  Evidence for the pathway: by sequence model

Pathway: 1-deoxy-D-xylulose 5-phosphate biosynthesis (metabolic intermediate biosynthesis) in Bacillus anthracis (strain CDC 684 / NRRL 3495).
